Trifluoroacetate (An/Aerobic): biotransformation pathway (enviPath, EAWAG-BBD)

Trifluoroacetate is produced by tropospheric hydroxyl radical attack on hydrofluorocarbons (HFCs) and hydrochlorofluorocarbons (HCFCs). Once trifluoroacetate is deposited at the Earth`s surface it is microbially metabolized: anaerobically to acetate and aerobically to fluoroform, a potential ozone-depleting compound with a longer atmospheric lifetime than trifluoroacetate (Visscher, P. T., Culbertson, C. W., and Oremiand, R. S. Degradation of Trifluoroacetate in Oxic and Anoxic Sediments. Nature (London) (1994), 369(6483), 729-31.). Fluoroacetate can also be aerobically dehalogenated by haloacetate dehalogenase (Kawasaki, H., Tone, N., Tonomura, K. Purification and properties of haloacetate halidohydrolase specified by plasmid from Moraxella sp. strain B. Agric. Biol. Chem. (1981) 45: 35-42.).

Transformation steps:
1. Trifluoroacetate (C(=O)(C(F)(F)F)[O-]) => Fluoroform (C(F)(F)F)
2. Trifluoroacetate (C(=O)(C(F)(F)F)[O-]) => Difluoroacetate (C(C(=O)[O-])(F)F)
3. Difluoroacetate (C(C(=O)[O-])(F)F) => Fluoroacetate (C(C(=O)[O-])F)
4. Fluoroacetate (C(C(=O)[O-])F) => Glycolate (C(C(=O)[O-])O); rule bt0022-2833 SMIRKS [H:5][C:1]([#6:6])([#1,#9,#17,#35,#53:4])[#9,#17,#35,#53]>>[H:5][C:1]([#6:6])([#8])[#1,#9,#17,#35,#53:4]
5. Fluoroacetate (C(C(=O)[O-])F) => Acetate (CC(=O)[O-])